formate assimilation into 5,10-methylenetetrahydrofolate

Organisms with evidence: Homo sapiens, Methylorubrum extorquens, Saccharomyces cerevisiae, Arabidopsis thaliana, Hyphomicrobium zavarzinii
Source: PlantCyc 17.0

Steps:
1. a tetrahydrofolate + ATP + formate <=> an N10-formyltetrahydrofolate + ADP + phosphate (EC 6.3.4.3; FORMATETHFLIG-RXN)
   enzyme: formate-tetrahydrofolate ligase [Arabidopsis thaliana], encoded by AT1G50480; evidence: PMID 1644815, 12668769. Note: The spinach 10-formyl-THF synthetase sequence was used to screen the Arabidopsis dbEST to select an N-terminal sequence homolog to the spinach sequence. Finally a cDNA was isolated containing an amino acid sequence conserved in other 10-formyl-THF synthetases. Unlike in other eukaryotes, where a trifunctional enzyme (C1-THF-synthase) converts 10-formyl-THF to 5,10-methylene-THF, plants have been shown to possess a monofunctional 10-formyl-THF synthetase. Furthermore, it has been demonstrated that the C1-THF synthase/SHMT pathway (which includes the 10-formyl-THF synthetase) in Arabidopsis can compensate for deficiency of serine when the primary glycine decarboxylase complex/serine hydroxymethyltransferase (GDC/SHMT) pathway is disturbed. The 10-formyl-THF synthetase isolated from pea exhibited a strong preference for polyglutamylated substrates. The affinity increased significantly from mono (Km = 40 uM) to pentaglutamylated THF (Km = 3 uM).
   enzyme: 10-formyltetrahydrofolate synthetase [Arabidopsis thaliana], encoded by AT1G50480; evidence: PMID 1644815, 12668769. Note: The spinach 10-formyl-THF synthetase sequence was used to screen the Arabidopsis dbEST to select an N-terminal sequence homolog to the spinach sequence. Finally a cDNA was isolated containing an amino acid sequence conserved in other 10-formyl-THF synthetases. Unlike in other eukaryotes, where a trifunctional enzyme (C1-THF-synthase) converts 10-formyl-THF to 5,10-methylene-THF, plants have been shown to possess a monofunctional 10-formyl-THF synthetase. Furthermore, it has been demonstrated that the C1-THF synthase/SHMT pathway (which includes the 10-formyl-THF synthetase) in Arabidopsis can compensate for deficiency of serine when the primary glycine decarboxylase complex/serine hydroxymethyltransferase (GDC/SHMT) pathway is disturbed. The 10-formyl-THF synthetase isolated from pea exhibited a strong preference for polyglutamylated substrates. The affinity increased significantly from mono (Km = 40 uM) to pentaglutamylated THF (Km = 3 uM).
   enzyme: 10-formyltetrahydrofolate synthetase [Spinacia oleracea], encoded by G-6724; evidence: PMID 1917961, 1644815. Note: The spinach 10-formyl-THF synthetase was isolated to apparent homogeneity from Spinacia oleracea leaves. Antibodies raised against the purified enzyme confirmed that the 10-formyl-THF synthetase in spinach is monofunctional, which is different from the trifunctional enzyme found in other eukaryotes. Applying those antibodies against the co-eluting enzymes (synthetase, dehydrogenase and cyclohydrolase) resulted in the exclusive immuno-inactivation and immuno-precipitation of the 10-formyl-THF synthetase, whereas the other two enzyme activities were not affected at all. For maximum enzyme activity both mono and divalent cations were required and the optimal pH was determined between 7.5 and 8.5. The cDNA encoding the spinach leaf 10-formyltetrahydrofolate synthetase was isolated using the 10-formyl-THF synthetase specific antibodies and compared to other THF synthetases of prokaryotic and eukaryotic origin. The monofunctional spinach synthetase was longer than the two other monofunctional prokaryotic proteins and it was proposed that the additional amino acids might be involved in the effective binding of higher polyglutamylated THF derivatives in vivo.
2. an N10-formyltetrahydrofolate + H+ <=> a 5,10-methenyltetrahydrofolate + H2O (EC 3.5.4.9; METHENYLTHFCYCLOHYDRO-RXN)
   enzyme: methenyltetrahydrofolate cyclohydrolase [Pisum sativum], gene not recorded
   enzyme: methenyltetrahydrofolate cyclohydrolase [Pisum sativum], gene not recorded; inhibited by 7,8-dihydrofolate monoglutamate (competitive)
3. a 5,10-methenyltetrahydrofolate + NADPH <=> a 5,10-methylenetetrahydrofolate + NADP+ (EC 1.5.1.5; METHYLENETHFDEHYDROG-NADP-RXN)
   enzyme: 5,10-methylenetetrahydrofolate dehydrogenase [Pisum sativum], gene not recorded

Genes (2): AT1G50480, G-6724

Identifier: PWY-1722
Pathway class: C1 Compound Utilization and Assimilation
Linked pathways: an N10-formyltetrahydrofolate -> 5-aminoimidazole ribonucleotide biosynthesis I; a 5,10-methylenetetrahydrofolate -> phosphopantothenate biosynthesis I -> pyrimidine deoxyribonucleotides de novo biosynthesis I
Expected taxonomic range: Eukaryota; Archaea; Bacteria
References: PMID 14645277, 2836393, 11073907

Summary:
General Background The transfer of one-carbon units is essential in several pathways of cellular metabolism. In many of these processes, one-carbon transfers are mediated by the coenzyme tetrahydrofolate (THF). Modified derivatives of THF supply the activated one-carbon units required for the biosynthesis of purines, thymidylate, L-methionine, L-histidine, (R)-pantothenate, and formylmethionyl-tRNAfmet. Various catabolic reactions generate specific one-carbon derivatives of THF, which are then interconverted between different oxidation states. The enzymes involved are EC 6.3.4.3, formate—tetrahydrofolate ligase, EC 3.5.4.9, methenyltetrahydrofolate cyclohydrolase, and EC 1.5.1.5, methylenetetrahydrofolate dehydrogenase (NADP+). In many eukaryotes (plants excluded) these three activities are catalyzed by a single trifunctional enzyme known as the C1-THF synthase. In the yeast Saccharomyces cerevisiae it has been shown that two forms of this enzyme exist - a cytosolic enzyme, and a mitochondrial enzyme [PMID 2836393]. About this pathway in methylotrophs Methylotrophic bacteria produce very large amounts of formaldehyde, which serves as a central intermediate in biosynthesis. It has been suggested that the formaldehyde concentration in the cytoplasm of a methylotroph would rise to 100mM in less than 1 minute if formaldehyde consumption would stop [PMID 11073907]. Several different pathways for Formaldehyde Oxidation are known in bacteria, encoded by unrelated or distantly related genes. In a pathway of major importance in methylotrophs, formaldehyde is converted to formate by enzymes that utilize the "archaea-like" cofactor tetrahydromethanopterin (H4MPT) (see formaldehyde oxidation V (H4MPT pathway)). The formate is then directed to the serine cycle for biosynthesis of metabolic building blocks. This pathway is utilized in methylotrophs for the assimilation of the formate into 5,10-methylene-tetrahydrofolate, which is fed to the serine cycle [PMID 14645277]. Note that the tetrahydrofolate-based pathway shown here is a major biosynthetic pathway, while the tetrahydromethanopterin pathway is used mostly for the generation of reducing power and ATP.
